SOX7: pathway-derived functional interactions
Reactome functional interaction network. Organism: Homo sapiens.

- SOX7 is functionally linked, without direction, to [same complex, shared input] CTNNB1.